A KEGG ortholog group

Pathways
  Nucleocytoplasmic transport (map03013)
  mRNA surveillance pathway (map03015)

Functional classification
  KEGG Orthology (KO) > Brite Hierarchies > Protein families: genetic information processing > Messenger RNA biogenesis
  KEGG Orthology (KO) > Brite Hierarchies > Protein families: genetic information processing > Spliceosome
  Messenger RNA biogenesis > Eukaryotic type > mRNA surveillance and transport factors > Transport factors > EJC complex
  Spliceosome > Other splicing related proteins > Spliceosome associated proteins (SAPs) > SR-related proteins

This ortholog is serine/arginine repetitive matrix protein 1.
KEGG ortholog K13171
Symbol: SRRM1, SRM160

Genes in model organisms
  Homo sapiens (human): SRRM1
  Mus musculus (house mouse): Srrm1
  Drosophila melanogaster (fruit fly): Srrm1
  Caenorhabditis elegans (nematode): rsr-1
  Arabidopsis thaliana (thale cress): AT2G29210
  Rattus norvegicus (rat): Srrm1
  Danio rerio (zebrafish): srrm1
  Schizosaccharomyces pombe (fission yeast): pwi1
  Oryza sativa japonica (Japanese rice): 4332383

Cross-references
  TC: 3.A.18.1

References
  McCracken S et al. An evolutionarily conserved role for SRm160 in 3'-end processing that functions independently of exon junction complex formation. J Biol Chem 278:44153-60 (2003) doi:10.1074/jbc.M306856200
